MNXR109859: inosine:oxygen 5'-oxidoreductase

Reaction: inosine + O2 = H(+) + 9-riburonosylhypoxanthine + H2O
Mass and charge balanced.
EC numbers: 1.1.3.28 (nucleoside oxidase)

The same reaction in each source database:
- KEGG R05821 (inosine:oxygen 5'-oxidoreductase): Inosine + Oxygen <=> 9-Riburonosylhypoxanthine + H2O
- MetaCyc NUCLEOSIDE-OXIDASE-RXN: inosine + dioxygen => H+ + 9-riburonosylhypoxanthine + H2O
- Rhea 28651: inosine + O2 = 9-riburonosylhypoxanthine + H2O + H(+)
- ModelSEED rxn04054 (inosine:oxygen 5'-oxidoreductase; Nucleoside:oxygen 5'-oxidoreductase; R05821; nucleoside oxidase; nucleoside:oxygen 5'-oxidoreductase): O2 + Inosine = H2O + H+ + 9-Riburonosylhypoxanthine
